MNXR192106: Sphingomyelin cholinephosphohydrolase

Reaction: Ceramide + phosphocholine = Sphingomyelin + H2O
Not balanced or not checked.
Compounds:
- Ceramide (MNXM1105911; seedM:cpd00167), C19H36NO3*, charge 0, SMILES [*]C(=O)N[C@@H](CO)[C@H](O)/C=C/CCCCCCCCCCCCC
- phosphocholine (MNXM229; chebi:295975), C5H13NO4P, charge -1, SMILES C[N+](C)(C)CCOP(=O)([O-])[O-]
- Sphingomyelin (MNXM1107931; seedM:cpd00431), C24H48N2O6P*, charge 0, SMILES [*]C(=O)N[C@@H](COP(=O)([O-])OCC[N+](C)(C)C)[C@H](O)/C=C/CCCCCCCCCCCCC
- H2O (WATER; mnx:WATER), H2O, charge 0, SMILES [H]O[H]
EC numbers: 3.1.4.12 (sphingomyelin phosphodiesterase)

The same reaction in each source database:
- ModelSEED rxn01844 (Sphingomyelin cholinephosphohydrolase; R02541): H2O + Sphingomyelin = H+ + Ceramide + Phosphocholine
